Pathway figure: Localization of hypoxia and mechanism of hypoxia-inducible factor (HIF) stabilization
Paper: Adenosine and Hypoxia-Inducible Factor Signaling in Intestinal Injury and Recovery. Sean P. Colgan, et al. Annu Rev Physiol. ;74:10.1146/annurev-physiol-020911-153230. PMC3882030, Figure 1
Automatic matches of the figure's words to Homo sapiens gene names (unchecked): ARNT, HIF1A, EPAS1, EGLN2, EGLN1, EGLN3, HIF3A

Caption: Localization of hypoxia and mechanism of hypoxia-inducible factor (HIF) stabilization. (a) Tissue sections from healthy control or trinitrobenzene sulfonic acid (TNBS) colitis were examined for localization of the 2-nitroimidazole compound 2-(2-nitro-1H-imidazol-1-yl)-N-(2,2,3,3,-pentafluoropropyl) acetamide (EF5) (red). Nuclear counterstaining with 4′,6-diamidino-2-phenylindole (DAPI) is shown in blue. Hematoxylin and eosin staining of an adjacent section is shown for orientation. (b) General features of HIF. Overlapping functions of HIF-1α and HIF-2α include the regulation of tissue development, vascular angiogenesis, cell proliferation, and multiple inflammation targets and genes that promote or suppress tumorigenesis. Specific target genes for HIF-1α include those genes involved primarily in metabolism, including genes within the glycolytic pathways. HIF-2α-specific targets include erythropoietin and gene targets involved in duodenal iron transport. (c) The biochemical pathway of HIF hydroxylation by the combination of α-ketoglutarate (αKG), molecular oxygen (O2), and the prolyl hydroxylase (PHD) enzymes in normoxia. When O2 or prolyl hydroxylation becomes limiting (due to hypoxia or PHD inhibition), the HIF-1α subunit and/or HIF-2α subunit stabilize and bind to the HIF-1β subunit within the nucleus, where the dimer becomes transcriptionally active upon binding to the hypoxia-response element (HRE) DNA consensus sequence.
